Isorenieratene (cpd14670) in ModelSEED biochemistry

formula C40H48, charge 0, mass 528.0; SMILES CC(/C=C/C=C(C)/C=C/c1c(C)ccc(C)c1C)=C\C=C\C=C(C)\C=C\C=C(C)\C=C\c1c(C)ccc(C)c1C; InChIKey ZCIHMQAPACOQHT-YSEOPJLNSA-N

Synonyms: phi,phi-carotene

KEGG C15943; MetaCyc CPD-20624

Formed in:
- beta-Carotene => 8 H+ + Isorenieratene (rxn07391)
- beta-Isorenieratene => 4 H+ + Isorenieratene (rxn07648)
- beta-Isorenieratene + 2 Acceptor <=> Isorenieratene + 2 Donor-H2 (rxn42220, EC 1.3.99.39)